Left side:
- a ganglioside GD3 (d18:1(4E)) [ganglioside GD3(2−)]: CHEBI:78436; formula C53H88N3O29R, charge -2; SMILES *C(=O)N[C@@H](CO[C@@H]1O[C@H](CO)[C@@H](O[C@@H]2O[C@H](CO)[C@H](O)[C@H](O[C@]3(C(=O)[O-])C[C@H](O)[C@@H](NC(C)=O)[C@H]([C@H](O)[C@@H](CO)O[C@]4(C(=O)[O-])C[C@H](O)[C@@H](NC(C)=O)[C@H]([C@H](O)[C@H](O)CO)O4)O3)[C@H]2O)[C@H](O)[C@H]1O)[C@H](O)/C=C/CCCCCCCCCCCCC
- CMP-N-acetyl-9-O-acetyl-beta-neuraminate [CMP-N-β-acetyl-9-O-acetylneuraminate(2−)]: CHEBI:229947; formula C22H31N4O17P, charge -2; SMILES CC(=O)N[C@H]1[C@H]([C@H](O)[C@H](O)COC(C)=O)O[C@](OP(=O)([O-])OC[C@H]2O[C@@H](n3ccc(N)nc3=O)[C@H](O)[C@@H]2O)(C(=O)[O-])C[C@@H]1O
Right side:
- a ganglioside Ac-O-9-GT3 (d18:1(4E)) [α-N-acetyl-9-O-acetylneuraminosyl-(2→8)-N-acetyl-α-neuraminosyl-(2→8)-N-acetyl-α-neuraminosyl-(2→3)-β-D-galactosyl-(1→4)-β-D-glucosyl-(1↔1')-ceramide(d18:1(4E))(3−)]: CHEBI:142350; formula C66H106N4O38R, charge -3; SMILES *C(=O)N[C@@H](CO[C@@H]1O[C@H](CO)[C@@H](O[C@@H]2O[C@H](CO)[C@H](O)[C@H](O[C@]3(C(=O)[O-])C[C@H](O)[C@@H](NC(C)=O)[C@H]([C@H](O)[C@@H](CO)O[C@]4(C(=O)[O-])C[C@H](O)[C@@H](NC(C)=O)[C@H]([C@H](O)[C@@H](CO)O[C@]5(C(=O)[O-])C[C@H](O)[C@@H](NC(C)=O)[C@H]([C@H](O)[C@H](O)COC(C)=O)O5)O4)O3)[C@H]2O)[C@H](O)[C@H]1O)[C@H](O)/C=C/CCCCCCCCCCCCC
- CMP [cytidine 5'-monophosphate(2−)]: CHEBI:60377; formula C9H12N3O8P, charge -2; SMILES Nc1ccn([C@@H]2O[C@H](COP(=O)([O-])[O-])[C@@H](O)[C@H]2O)c(=O)n1
- H(+) [hydron]: CHEBI:15378; formula H, charge 1; SMILES [H+]
Reaction SMILES (left to right): *C(=O)N[C@@H](CO[C@@H]1O[C@H](CO)[C@@H](O[C@@H]2O[C@H](CO)[C@H](O)[C@H](O[C@]3(C(=O)[O-])C[C@H](O)[C@@H](NC(C)=O)[C@]([H])([C@H](O)[C@@H](CO)O[C@]4(C(=O)[O-])C[C@H](O)[C@@H](NC(C)=O)[C@]([H])([C@H](O)[C@H](O)CO)O4)O3)[C@H]2O)[C@H](O)[C@H]1O)[C@H](O)/C=C/CCCCCCCCCCCCC.[H][C@@]1([C@H](O)[C@H](O)COC(C)=O)O[C@](OP(=O)([O-])OC[C@H]2O[C@@H](N3C=CC(N)=NC3=O)[C@H](O)[C@@H]2O)(C(=O)[O-])C[C@H](O)[C@H]1NC(C)=O>>*C(=O)N[C@@H](CO[C@@H]1O[C@H](CO)[C@@H](O[C@@H]2O[C@H](CO)[C@H](O)[C@H](O[C@]3(C(=O)[O-])C[C@H](O)[C@@H](NC(C)=O)[C@]([H])([C@H](O)[C@@H](CO)O[C@]4(C(=O)[O-])C[C@H](O)[C@@H](NC(C)=O)[C@]([H])([C@H](O)[C@@H](CO)O[C@]5(C(=O)[O-])C[C@H](O)[C@@H](NC(C)=O)[C@]([H])([C@H](O)[C@H](O)COC(C)=O)O5)O4)O3)[C@H]2O)[C@H](O)[C@H]1O)[C@H](O)/C=C/CCCCCCCCCCCCC.NC1=NC(=O)N([C@@H]2O[C@H](COP(=O)([O-])[O-])[C@@H](O)[C@H]2O)C=C1.[H+]
Status: preliminary, chemically balanced.

These participants make up RHEA:82115: a ganglioside GD3 (d18:1(4E)) + CMP-N-acetyl-9-O-acetyl-beta-neuraminate = a ganglioside Ac-O-9-GT3 (d18:1(4E)) + CMP + H(+)
Comment: ST8SIA1 (Q92185) and ST8SIA5 (O15466) are sialyltransferases that add sialyl residue to GD3 and produce GT3, they could also use acetylated sialyl residue and produce the acetylated GT3. As the major sphingoid base in humans is d18:1, this reaction represents those classes of glycosphingolipids.
Specific form of: a ganglioside GD3 + CMP-N-acetyl-9-O-acetyl-beta-neuraminate = a ganglioside Ac-O-9-GT3 + CMP + H(+) (RHEA:82095)
